Participants:
- (7R,8S)-7,8-diammoniononanoate: CHEBI:149469; formula C9H21N2O2, charge 1; SMILES C[C@H]([NH3+])[C@H]([NH3+])CCCCCC(=O)[O-]
- CO2 [carbon dioxide]: CHEBI:16526; formula CO2, charge 0; SMILES O=C=O
- (7R,8S)-8-amino-7-(carboxyamino)nonanoate [(7R,8S)-8-ammonio-7-(carboxylatoamino)nonanoate]: CHEBI:149470; formula C10H19N2O4, charge -1; SMILES C[C@H]([NH3+])[C@@H](CCCCCC(=O)[O-])NC(=O)[O-]
- 2 x H(+) [hydron]: CHEBI:15378; formula H, charge 1; SMILES [H+]
Reaction SMILES (left to right): C[C@H]([NH3+])[C@H]([NH3+])CCCCCC(=O)[O-].O=C=O>>C[C@H]([NH3+])[C@@H](CCCCCC(=O)[O-])NC(=O)[O-].[H+].[H+]
Status: approved, chemically balanced.

Literature: PMID:32042199

These participants make up RHEA:63680: (7R,8S)-7,8-diammoniononanoate + CO2 = (7R,8S)-8-amino-7-(carboxyamino)nonanoate + 2 H(+)
Cross-references: EcoCyc RXN1ZN3-9; MetaCyc RXN1ZN3-9; KEGG R12933
Comment: RHEA:63680 part of RHEA:15805
